JAK-STAT signaling in the regulation of beta cells
Organism: Homo sapiens. WikiPathways WP5358.
Classified as: type B pancreatic cell; Jak-Stat signaling pathway

JAK-STAT signaling participates in the regulation of key biological processes in Beta-cells, including cell proliferation. Janus kinases (JAKs) serve as a fundamental switch that trigger signal transducer and activator of transcription (STAT) proteins through phosphorylation, which enables downstream target activation and subsequent regulation of target gene transcription. Suppressors of cytokine signaling (SOCS) are negative modulators of JAK-STAT signaling. This pathway is based on a figure by Jiang et al. (2018, doi: 10.3892/etm.2018.6603).

Interactions (the order is not curated; it follows the arrows of the diagram):
1. EPO binds EPOR
2. EPOR stimulates (STAT5B {P}, STAT5A {P})
3. (STAT5B {P}, STAT5A {P}) -> STAT5A {P}
4. STAT5A {P} stimulates (FOXM1, CCND1 (FOXM1), CCND3, CCND2, CDK4)
5. GH1 binds GHR
6. GHR stimulates (STAT5B {P}, STAT5A {P})
7. PRL binds PRLR
8. PRLR stimulates (STAT5B {P}, STAT5A {P})
9. IFNG binds IFNGR2:IFNGR1 complex
10. IFNGR2:IFNGR1 complex stimulates STAT1:JAK2 complex
11. STAT1:JAK2 complex stimulates (KRAS, NRAS, HRAS)
12. STAT1:JAK2 complex stimulates (AKT2, AKT3, AKT1)
13. (KRAS, NRAS, HRAS) stimulates [MAPK signaling]
14. (AKT2, AKT3, AKT1) stimulates RPTOR:MLST8:AKT1S1:MTOR complex
15. IL6 binds IL6R
16. IL6R stimulates STAT3:JAK2 complex
17. STAT3:JAK2 complex stimulates (KRAS, NRAS, HRAS)
18. STAT3:JAK2 complex stimulates (AKT2, AKT3, AKT1)
19. (SOCS2, SOCS1, CISH, SOCS3) -| (STAT5B {P}, STAT5A {P})
20. (SOCS2, SOCS1, CISH, SOCS3) -| STAT1:JAK2 complex
21. (SOCS2, SOCS1, CISH, SOCS3) -| STAT3:JAK2 complex
22. JAK2 modifies (STAT5B {P}, STAT5A {P})

Genes and proteins (34): FOXM1, IL6, RPTOR, KRAS, IFNGR2, IFNG, PRLR, EPO, NRAS, AKT2, IFNGR1, CCND3, MLST8, STAT1, SOCS2, SOCS1, STAT3, STAT5B, AKT3, GHR, AKT1S1, JAK2, GH1, EPOR, STAT5A, CISH, MTOR, CCND2, AKT1, IL6R, SOCS3, PRL, HRAS, CDK4

Linked pathways: MAPK signaling
Diagram labels: Beta cell; Proliferation
References:
- Jiang WJ et al. (2018) Cellular signaling pathways regulating β-cell proliferation as a promising therapeutic target in the treatment of diabetes. Exp Ther Med. PMID 30233674